Pimeloyl-CoA biosynthesis in Veillonella parvula (strain ATCC 10790 / DSM 2008 / CCUG 5123 / JCM 12972 / NCTC 11810 / Te3) (Veillonella alcalescens)

Class: Metabolic intermediate metabolism

Sub-pathway: pimeloyl-CoA from pimelate
Step 1 of 1: 6-carboxyhexanoate--CoA ligase, gene bioW (Vpar_1006), UniProt D1BMT0, EC 6.2.1.14
  heptanedioate + ATP + CoA = 6-carboxyhexanoyl-CoA + AMP + diphosphate [RHEA:14781]
  Cofactors: Mg(2+)
  Function: Catalyzes the transformation of pimelate into pimeloyl-CoA with concomitant hydrolysis of ATP to AMP.
  Evidence for the pathway: by sequence model
